Cytosolic acetyl-CoA regulates NLRX1-mediated mitophagy
Cytosolic acetyl-CoA: a metabolic regulator of mitophagy. Jianhua Xiong, et al. Life Metab. 2026 Apr;5(2). PMC13108718, F1

Cytosolic acetyl-CoA regulates NLRX1-mediated mitophagy. Top: acetyl-CoA, a membrane-impermeant metabolite that links nutrient status to mitochondrial quality control and consists of an acetyl group (CH3CO) linked via a thioester bond to CoA. Middle: the model of cytosolic acetyl-CoA linking cellular metabolic state to mitophagy. High cytosolic acetyl-CoA, maintained by nutrient sufficiency or acetate supplementation, binds NLRX1 LRRs, stabilizing an autoinhibited conformation. Low cytosolic acetyl-CoA, induced by fasting or inhibition of ACLY, ACSS2, or SLC25A1, releases NLRX1 autoinhibition, allowing LC3 recruitment, autophagosome assembly, and selective mitophagy. This pathway is cytosol-specific and AMPK−mTORC1-independent, and requires core autophagy machinery. Bottom: NLRX1 domains including MLS, NACHT (NBD, HD1/HD2, and WHD), and LRR with the acetyl-CoA-binding pocket. Abbreviations: HD1, helical domain 1; HD2, helical domain 2; LC3, microtubule-associated protein 1 light chain 3; LRR, leucine-rich repeat; MLS, mitochondrial localization signal; NBD, nucleotide-binding domain; NLRX1, NOD-like receptor X1; WHD, winged-helix domain
